Transcription termination factor Rho (rho, b3783, UniProt P0AG30)

Organism: Escherichia coli K-12 MG1655
EC: 3.6.4.-, 5.6.2.-
General function: transcription, DNA-templated
Specific function: Facilitates transcription termination by a mechanism that involves Rho binding to the nascent RNA, activation of Rho's RNA-dependent ATPase activity, and release of the mRNA from the DNA template. RNA-dependent NTPase which utilizes all four ribonucleoside triphosphates as substrates.

Gene Ontology:
Function: ATP binding; DNA-templated transcription, termination; helicase activity; identical protein binding; membrane; regulation of transcription, DNA-templated; RNA binding; RNA-dependent ATPase activity; transcription, DNA-templated